RHEA:87987: orolyxin A(1-) + ATP + H2O = orolyxin A 7-O-phosphate + AMP + phosphate + H(+)

Left side:
- orolyxin A(1-): CHEBI:747525; formula C16H11O5, charge -1
- ATP [ATP(4−)]: CHEBI:30616; formula C10H12N5O13P3, charge -4; SMILES Nc1ncnc2c1ncn2[C@@H]1O[C@H](COP(=O)([O-])OP(=O)([O-])OP(=O)([O-])[O-])[C@@H](O)[C@H]1O
- H2O [water]: CHEBI:15377; formula H2O, charge 0; SMILES O
Right side:
- orolyxin A 7-O-phosphate [orolyxin A 7-O-phosphate(2-)]: CHEBI:747526; formula C16H11O8P, charge -2
- AMP [adenosine 5'-monophosphate(2−)]: CHEBI:456215; formula C10H12N5O7P, charge -2; SMILES Nc1ncnc2c1ncn2[C@@H]1O[C@H](COP(=O)([O-])[O-])[C@@H](O)[C@H]1O
- phosphate [hydrogenphosphate]: CHEBI:43474; formula HO4P, charge -2; SMILES O=P([O-])([O-])O
- H(+) [hydron]: CHEBI:15378; formula H, charge 1; SMILES [H+]
Status: approved, chemically balanced.
Comment: Published in: Hsu, C., Tsai, H.Y., Chen, S.D., Chang, C.F. and Su, N.W. Molecular insights into a promiscuous dikinase catalyzing monophosphorylation of structurally diverse natural polyphenols. ACS Catalysis 15 (2025) 13179–13191. DOI:10.1021/acscatal.5c03147
